Left side:
- 1-(9Z)-octadecenoyl-2-octadecanoyl-sn-glycero-3-phosphocholine [1-oleoyl-2-stearoyl-sn-glycero-3-phosphocholine]: CHEBI:76073; formula C44H86NO8P, charge 0; SMILES CCCCCCCC/C=C\CCCCCCCC(=O)OC[C@H](COP(=O)([O-])OCC[N+](C)(C)C)OC(=O)CCCCCCCCCCCCCCCCC
- 1-nonadecanoyl-sn-glycero-3-phosphocholine: CHEBI:131989; formula C27H56NO7P, charge 0; SMILES CCCCCCCCCCCCCCCCCCC(=O)OC[C@@H](O)COP(=O)([O-])OCC[N+](C)(C)C
Right side:
- 2-octadecanoyl-sn-glycero-3-phosphocholine [2-stearoyl-sn-glycero-3-phosphocholine]: CHEBI:76076; formula C26H54NO7P, charge 0; SMILES CCCCCCCCCCCCCCCCCC(=O)O[C@H](CO)COP(=O)([O-])OCC[N+](C)(C)C
- 1-nonadecanoyl-2-(9Z-octadecenoyl)-sn-glycero-3-phosphocholine [1-nonadecanoyl-2-oleoyl-sn-glycero-3-phosphocholine]: CHEBI:172373; formula C45H88NO8P, charge 0; SMILES CCCCCCCC/C=C\CCCCCCCC(=O)O[C@H](COC(=O)CCCCCCCCCCCCCCCCCC)COP(=O)([O-])OCC[N+](C)(C)C
Reaction SMILES (left to right): CCCCCCCC/C=C\CCCCCCCC(=O)OC[C@H](COP(=O)([O-])OCC[N+](C)(C)C)OC(=O)CCCCCCCCCCCCCCCCC.CCCCCCCCCCCCCCCCCCC(=O)OC[C@@H](O)COP(=O)([O-])OCC[N+](C)(C)C>>CCCCCCCCCCCCCCCCCC(=O)O[C@H](CO)COP(=O)([O-])OCC[N+](C)(C)C.CCCCCCCC/C=C\CCCCCCCC(=O)O[C@H](COC(=O)CCCCCCCCCCCCCCCCCC)COP(=O)([O-])OCC[N+](C)(C)C
Status: approved, chemically balanced.

Enzymes curated in Swiss-Prot (1 proteins, 1 organisms):
- Drosophila melanogaster (Fruit fly): Taz, Tafazzin (Q9V6G5; physiological direction left-to-right and right-to-left; experimental; PMID:22941046)

Literature: PMID:22941046

These participants make up RHEA:67508: 1-(9Z)-octadecenoyl-2-octadecanoyl-sn-glycero-3-phosphocholine + 1-nonadecanoyl-sn-glycero-3-phosphocholine = 2-octadecanoyl-sn-glycero-3-phosphocholine + 1-nonadecanoyl-2-(9Z-octadecenoyl)-sn-glycero-3-phosphocholine
